MNXR185738: reaction in the MetaNetX namespace

Reaction: a Delta(14) steroid (MNXM114633) + formate (MNXM39) + Flavin (MNXM729101) + H2O (WATER) = Reduced flavin (MNXM728242) + O2 (MNXM735438) + a 14alpha-formylsteroid (MNXM743733)
Not balanced or not checked.
Compounds:
- a Delta(14) steroid (MNXM114633; chebi:138031), C19H29*, charge 0, SMILES [*]C1CC=C2C3CCC4CCCCC4(C)C3CCC21C
- formate (MNXM39; chebi:15740), CHO2, charge -1, SMILES [H]C(=O)[O-]
- Flavin (MNXM729101; seedM:cpd11630), C12H9N4O2*, charge 0, SMILES [*]N1C2=CC(C)=C(C)C=C2N=C2C(=O)NC(=O)N=C21
- H2O (WATER; mnx:WATER), H2O, charge 0, SMILES [H]O[H]
- Reduced flavin (MNXM728242; seedM:cpd21035), C12H11N4O2*, charge 0, SMILES [*]N1C2=CC(C)=C(C)C=C2NC2C(=O)NC(=O)N=C21
- O2 (MNXM735438; chebi:15379), O2, charge 0, SMILES O=O
- a 14alpha-formylsteroid (MNXM743733; metacycM:14a-formylsteroids), C20H31O*, charge 0, SMILES [*]C1CC[C@@]2(C=O)C3CCC4CCCCC4(C)C3CCC12C

The same reaction in each source database:
- ModelSEED rxn44456: O2 + Reduced flavin + 14a-formylsteroids = H2O + Formate + 2 H+ + Flavin + Delta-14-steroids
